Organism: Homo sapiens

Subunits:
Fanconi anemia group A protein (FANCA, UniProt O15360). DNA repair protein that may operate in a postreplication repair or a cell cycle checkpoint function. May be involved in interstrand DNA cross-link repair and in the maintenance of normal chromosome stability.
Fanconi anemia group C protein (FANCC, UniProt Q00597). DNA repair protein that may operate in a postreplication repair or a cell cycle checkpoint function. May be implicated in interstrand DNA cross-link repair and in the maintenance of normal chromosome stability. Upon IFNG induction, may facilitate STAT1 activation by recruiting STAT1 to IFNGR1.
Fanconi anemia group E protein (FANCE, UniProt Q9HB96). As part of the Fanconi anemia (FA) complex functions in DNA cross-links repair. Required for the nuclear accumulation of FANCC and provides a critical bridge between the FA complex and FANCD2.
Fanconi anemia group F protein (FANCF, UniProt Q9NPI8). DNA repair protein that may operate in a postreplication repair or a cell cycle checkpoint function. May be implicated in interstrand DNA cross-link repair and in the maintenance of normal chromosome stability (By similarity).
Fanconi anemia group G protein (FANCG, UniProt O15287). DNA repair protein that may operate in a postreplication repair or a cell cycle checkpoint function. May be implicated in interstrand DNA cross-link repair and in the maintenance of normal chromosome stability. Candidate tumor suppressor gene.

Enzyme or complex: Nucleic and chromatin Fanconi complex